Reconstruction of thermotolerant yeast by one-point mutation identified through whole-genome analyses of adaptively-evolved strains
Reconstruction of thermotolerant yeast by one-point mutation identified through whole-genome analyses of adaptively-evolved strains. Atsushi Satomura, et al. Sci Rep. 2016;6:23157. PMC4794720, Figure 5

Arrows and bars represent positive and negative regulations, respectively. GSK3 indicates Rim11p, Mck1p, and Yol128c. Dashed arrows and bars represent putative or indirect regulations.

Automatic matches of the figure's words to Homo sapiens gene names (unchecked): GSK3A, TPK1, GSK3B
